ESPN (espin)
Signalling relations curated in SPIKE. Organism: Homo sapiens.

- Downstream: ESPN activates (+) MYO15A [Rzadzinska 2005, PMID 16206170]
- Interacts with: MYO15A [PMID 16206170]; MYO3A [PMID 19287378]